# BldD  regulon

Organism: Streptomyces coelicolor A3(2)
Source: CollecTF

Repressed targets (3):
- SCO5621: site AGTGATCACC at NC_003888.3:6120827-6120836, DNAse footprinting, EMSA, Northern blot, S1 nuclease protection, PMID 11298292; site AGTCACGCTACGCTCACG at NC_003888.3:6120926-6120943, DNAse footprinting, EMSA, Northern blot, S1 nuclease protection, PMID 11298292
- SCO3328: site AGCGACGAAGAGTCACC at NC_003888.3:3680316-3680332, DNAse footprinting, EMSA, Northern blot, S1 nuclease protection, PMID 11298292
- SCO3323: site AGTGCCTGCACGAAGCGTTATTCTCC at NC_003888.3:3675068-3675093, DNAse footprinting, EMSA, Northern blot, S1 nuclease protection, PMID 11298292

Regulator gene: Q7AKQ8
